Fatty acid biosynthesis in Escherichia coli O1:K1 / APEC

Class: Lipid metabolism

Member: Beta-ketoacyl-[acyl-carrier-protein] synthase III, gene fabH (Ecok1_09810), UniProt A1A9Y5, EC 2.3.1.180
  malonyl-[ACP] + acetyl-CoA + H(+) = 3-oxobutanoyl-[ACP] + CO2 + CoA [RHEA:12080]
  Location: Cytoplasm
  Function: Catalyzes the condensation reaction of fatty acid synthesis by the addition to an acyl acceptor of two carbons from malonyl-ACP. Catalyzes the first condensation reaction which initiates fatty acid synthesis and may therefore play a role in governing the total rate of fatty acid production. Possesses both acetoacetyl-ACP synthase and acetyl transacylase activities. Its substrate specificity determines the biosynthesis of branched-chain and/or straight-chain of fatty acids.
  Evidence for the pathway: by sequence model
